Candidate Homo sapiens genes, from OCR of the figure and alias matching: PDK4, PDK3, PDK2, SLC2A4, PDK1, PNPLA3

Caption: Proposed mechanisms leading to increased contractile performance for the insulin-resistant, stressed hearts of HSD-fed rats. In presence of hyperglycemia and hyperinsulinemia, impaired insulin-stimulated phosphorylation of Akt limits glucose transport into cardiac myocytes. Because insulin is known to stimulate the translocation of the fatty acid transporter CD36 at the sarcolemma (), insulin resistance is also likely to limit fatty acid uptake in the heart of HSD-fed rats. Both rates of glucose and fatty acid oxidation are increased in response to an acute increase in workload. However, glucose oxidation increases more than fatty acid oxidation, and combines to an improved mitochondrial energy coupling (reduced UCP3 levels) to increase contractile efficiency. The energetic response of the stressed heart may have been preserved by the impairment of insulin-stimulated fatty acid uptake, and the reduction of fatty acid-mediated inhibition of glucose oxidation. The increased coupling between glucose uptake and glucose oxidation limits the accumulation of glycolytic intermediates and their rerouting into the pentose phosphate pathway (PPP) and the hexosamine biosynthetic pathway (HBP). This could increase the mechanical function of the heart by preserving the activity of contractile proteins and calcium homeostasis in cardiac myocytes. Dashed lines represent pathways with a reduced activity. Dotted lines represent possible consequences of insulin resistance that have not been tested directly in the present model.
Paper: Insulin resistance improves metabolic and contractile efficiency in stressed rat heart. Romain Harmancey, et al. FASEB J. 2012 Aug;26(8):3118-3126. PMC3405268, F6
Pathway figure: Proposed mechanisms leading to increased contractile performance for the insulin-resistant, stressed hearts of HSD-fed rats
